BioModels BIOMD0000000525: Kallenberger2014 - CD95L induced apoptosis initiated by caspase-8, CD95 HeLa cells (cis/trans-cis/trans variant)

Organism: Homo sapiens
Publication: PMID 24619646
Annotated as: GO:0008219, GO:0006915

Kallenberger2014 - CD95L induced apoptosis initiated by caspase-8, CD95 HeLa cells (cis/trans-cis/trans variant)
The paper describes a new approach that combines single cell and population data in the same model. The model consists of a large number of single cell models, which are fitted to single cell data. Simultaneously, ensemble averages are fitted to population data. It is assumed that the kinetics in each cell can be described with the same kinetic parameters. Therefore, cell-to-cell variability is explained by variable initial protein concentrations.
There are four variants of the model (with [CD95L]=500ng/ml = 16.6nM), i) cistrans (in CD95-HeLa cells) [ MODEL1403050000 ], ii) cistrans (in wild-type HeLa cells) [ MODEL1403050001 ], iii) cistrans-cistrans (in CD95-HeLa cells) [ MODEL1403050002 ], and iv) cistrans-cistrans (in wild-type HeLa cells) [ MODEL1403050003 ].
These model contain the equations for one "average cell" with median initial concentrations for CD95, FADD, p55, BID, PrNES_mCherry and PrER_mGFP. By integrating the model, it should be possible to obtain trajectories for PrER_mGFP, PrNES_mCherry, p43 and p18 similar as in Figure 4A (CD95-HeLa cells) and Figure 4B (wild-type HeLa cells).
This model is described in the article:
Intra- and Interdimeric Caspase-8 Self-Cleavage Controls Strength and Timing of CD95-Induced Apoptosis
Stefan M. Kallenberger, Joël Beaudouin, Juliane Claus, Carmen Fischer, Peter K. Sorger, Stefan Legewie, and Roland Eils
11 March 2014: Vol. 7, Issue 316, p. ra23
Abstract:
Apoptosis in response to the ligand CD95L (also known as Fas ligand) is initiated by caspase-8, which is activated by dimerization and self-cleavage at death-inducing signaling complexes (DISCs). Previous work indicated that the degree of substrate cleavage by caspase-8 determines whether a cell dies or survives in response to a death stimulus. To determine how a death ligand stimulus is effectively translated into caspase-8 activity, we assessed this activity over time in single cells with compartmentalized probes that are cleaved by caspase-8 and used multiscale modeling to simultaneously describe single-cell and population data with an ensemble of single-cell models. We derived and experimentally validated a minimal model in which cleavage of caspase-8 in the enzymatic domain occurs in an interdimeric manner through interaction between DISCs, whereas prodomain cleavage sites are cleaved in an intradimeric manner within DISCs. Modeling indicated that sustained membrane-bound caspase-8 activity is followed by transient cytosolic activity, which can be interpreted as a molecular timer mechanism reflected by a limited lifetime of active caspase-8. The activation of caspase-8 by combined intra- and interdimeric cleavage ensures weak signaling at low concentrations of CD95L and strongly accelerated activation at higher ligand concentrations, thereby contributing to precise control of apoptosis.

Compartments: cell (size 1) GO:0005623

Species
- CD95: initial 116; UniProt P25445 FAS
- FADD: initial 93; UniProt Q13158 FADD
- p55free: initial 155; Ensembl ENSG00000064012
- Bid: initial 236; UniProt P55957 BID
- PrNES_mCherry: initial 973; CHEBI:50406; UniProt Q9U6Y8
- PrER_mGFP: initial 5178; CHEBI:50406; UniProt P27824 CANX; UniProt P42212 GFP
- DISC: initial 0; GO:0031264
- DISCp55: initial 0; Ensembl ENSG00000064012; GO:0031264
- p30: initial 0; Ensembl ENSG00000064012
- p43: initial 0; UniProt O15519 CFLAR
- p18: initial 0; UniProt Q14790 CASP8
- p18inactive: initial 0; UniProt Q14790 CASP8
- tBid: initial 0; UniProt P55957 BID; GO:0097345
- PrNES: initial 0; CHEBI:50406
- mCherry: initial 0; UniProt Q9U6Y8
- PrER: initial 0; CHEBI:50406; UniProt P27824 CANX
- mGFP: initial 0; UniProt P42212 GFP
- CD95L: initial 16.6; UniProt P48023 FASLG

Reactions
1. reaction_1: FADD => DISC
   modifier: FADD
   rate = kon_FADD * CD95act * FADD * cell
2. reaction_2: DISC => FADD
   modifier: DISC
   rate = koff_FADD * DISC * cell
3. reaction_3: p55free + DISC => DISCp55
   modifiers: p55free, DISC
   rate = kDISC * p55free * DISC * cell
4. reaction_4: DISCp55 => p30
   modifier: DISCp55
   rate = kD216 * DISCp55 * cell
5. reaction_5: DISCp55 => p30
   modifiers: DISCp55, p30
   rate = kD216trans_p55 * DISCp55 * (DISCp55 + p30) * cell
6. reaction_6: DISCp55 => p30
   modifiers: p43 (raises the rate), DISCp55
   rate = kD216trans_p43 * DISCp55 * p43 * cell
7. reaction_7: p43 => p18 + DISC
   modifier: p43
   rate = kD216 * p43 * cell
8. reaction_8: p43 => p18 + DISC
   modifiers: DISCp55 (raises the rate), p30 (raises the rate), p43
   rate = kD216trans_p55 * p43 * (DISCp55 + p30) * cell
9. reaction_9: p43 => p18 + DISC
   modifiers: p43
   rate = kD216trans_p43 * p43 * p43 * cell
10. reaction_10: DISCp55 => p43
   modifier: DISCp55
   rate = kD374 * DISCp55 * cell
11. reaction_11: DISCp55 => p43
   modifiers: DISCp55, p30 (raises the rate)
   rate = kD374trans_p55 * DISCp55 * (DISCp55 + p30) * cell
12. reaction_12: DISCp55 => p43
   modifiers: p43, DISCp55
   rate = kD374trans_p43 * DISCp55 * p43 * cell
13. reaction_13: p30 => p18 + DISC
   modifier: p30
   rate = kD374 * p30 * cell
14. reaction_14: p30 => p18 + DISC
   modifiers: DISCp55 (raises the rate), p30
   rate = kD374trans_p55 * p30 * (DISCp55 + p30) * cell
15. reaction_15: p30 => p18 + DISC
   modifiers: p43 (raises the rate), p30
   rate = kD374trans_p43 * p30 * p43 * cell
16. reaction_16: p18 => p18inactive
   modifier: p18
   rate = kdiss_p18 * p18 * cell
17. reaction_17: Bid => tBid
   modifiers: p43 (raises the rate), p18 (raises the rate), Bid
   rate = kBid * Bid * (p43 + p18) * cell
18. reaction_18: PrNES_mCherry => PrNES + mCherry
   modifiers: p43 (raises the rate), p18 (raises the rate), PrNES_mCherry
   rate = kD374probe * PrNES_mCherry * (p43 + p18) * cell
19. reaction_19: PrER_mGFP => PrER + mGFP
   modifiers: p18 (raises the rate), PrER_mGFP
   rate = kD374probe * PrER_mGFP * p18 * cell

Rules and equations
- CD95act = CD95^3 * KDL^2 * CD95L / ((CD95L + KDL) * (CD95^2 * KDL^2 + KDR * CD95L^2 + 2 * KDR * KDL * CD95L + KDR * KDL^2))

Parameters
kon_FADD = 0.00108872; koff_FADD = 0.00130855; kDISC = 0.000364966; kD216 = 0.00639776; kD216trans_p55 = 0.000223246; kD216trans_p43 = 5.29907e-05; kD374 = 0.000644613; kD374trans_p55 = 0.000543519; kD374trans_p43 = 0.0041353; kdiss_p18 = 0.0647137; kBid = 0.000521341; kD374probe = 0.0015371
KDR = 57.205; KDL = 30.006